MNXR171635: S-methyl-5-thioribose-1-phosphate isomerase

Reaction: 5-deoxy-alpha-D-ribose 1-phosphate = 5-deoxy-D-ribulose 1-phosphate
Mass and charge balanced.
Compounds:
- 5-deoxy-alpha-D-ribose 1-phosphate (MNXM5554; chebi:58749), C5H9O7P, charge -2, SMILES C[C@H]1O[C@H](OP(=O)([O-])[O-])[C@H](O)[C@@H]1O
- 5-deoxy-D-ribulose 1-phosphate (MNXM747734; chebi:144504), C5H9O7P, charge -2, SMILES C[C@@H](O)[C@@H](O)C(=O)COP(=O)([O-])[O-]
EC numbers: 5.3.1.23 (S-methyl-5-thioribose-1-phosphate isomerase)

The same reaction in each source database:
- MetaCyc RXN-21315: 5-deoxy-alpha-D-ribose 1-phosphate <=> 5-deoxy-D-ribulose 1-phosphate
- Rhea 61296: 5-deoxy-alpha-D-ribose 1-phosphate = 5-deoxy-D-ribulose 1-phosphate
